mesotrione
Caenorhabditis elegans, Comparative Toxicogenomics Database, MeSH C432907

Mesotrione results in increased expression of mRNA:
- elo-1, elo-2, elo-5, elo-6, fah-1, fat-1, fat-2, fat-3, fat-4, fat-5, gst-42, hpd-1, tatn-1 (PMID 36914009)

Effects on cell and tissue processes:
- [mesotrione results in increased negative regulation of ATP biosynthetic process] which results in decreased abundance of Adenosine Triphosphate (PMID 36914009)
- [mesotrione results in increased positive regulation of triglyceride biosynthetic process] which results in increased abundance of Triglycerides (PMID 36914009)
- [mesotrione results in increased tyrosine biosynthetic process] which results in increased abundance of Tyrosine (PMID 36914009)
